Organisms with evidence: Pseudoalteromonas luteoviolacea 2ta16, Hormoscilla spongeliae SP12
Source: MetaCyc
The source copy stores no step order; order and directions below are inferred from shared metabolites.

Steps:
1. 2,3,4-tribromo-1H-pyrrole + 2,4-dibromophenol + oxygen + 2 reduced ferredoxin [iron-sulfur] cluster + H+ => pentabromopseudilin + 2 H2O + 2 oxidized ferredoxin [iron-sulfur] cluster (EC 1.14.19.M18)
   enzyme: bromophenol-bromopyrrole pentabromopseudilin synthase [Pseudoalteromonas luteoviolacea 2ta16], encoded by bmp7 (PL2TA16_01241)
2. pentabromopseudilin => 2,3,5,7-tetrabromobenzofuro[3,2-b]pyrrole + bromide (spontaneous)
3. 2 2,4-dibromophenol + oxygen + 2 reduced ferredoxin [iron-sulfur] cluster + H+ => 2,4-dibromo-6-(2,4-dibromophenoxy)phenol + 2 H2O + 2 oxidized ferredoxin [iron-sulfur] cluster (EC 1.14.19.M18)
   enzyme: 2,4-dibromo-6-(2,4-dibromophenoxy)phenol synthase [Hormoscilla spongeliae SP12], encoded by bmp7 (A0A1S6M1L9); cofactors: FAD
   enzyme: 2,4-dibromo-6-(2,4-dibromophenoxy)phenol synthase [Pseudoalteromonas luteoviolacea 2ta16], encoded by bmp7 (PL2TA16_01241)
4. 2 2,4-dibromophenol + oxygen + 2 reduced ferredoxin [iron-sulfur] cluster + 2 H+ => 2,6-dibromo-4-(2,4-dibromophenoxy)phenol + 2 H2O + 2 oxidized ferredoxin [iron-sulfur] cluster (EC 1.14.19.M18)
   enzyme: 2,6-dibromo-4-(2,4-dibromophenoxy)phenol synthase [Pseudoalteromonas luteoviolacea 2ta16], encoded by bmp7 (PL2TA16_01241)
5. 2 2,4-dibromophenol + oxygen + 2 reduced ferredoxin [iron-sulfur] cluster + H+ => 3,3',5,5'-tetrabromo-2,2'-biphenyldiol + 2 H2O + 2 oxidized ferredoxin [iron-sulfur] cluster (EC 1.14.19.M18)
   enzyme: 3,3',5,5'-tetrabromo-2,2'-biphenyldiol synthase [Pseudoalteromonas luteoviolacea 2ta16], encoded by bmp7 (PL2TA16_01241)
6. 2 2,3,4-tribromo-1H-pyrrole + oxygen + 2 reduced ferredoxin [iron-sulfur] cluster + 2 H+ => hexabromo-2,2'-bipyrrole + 2 H2O + 2 oxidized ferredoxin [iron-sulfur] cluster (EC 1.14.19.M18)
   enzyme: hexabromo-2,2'-bipyrrole synthase [Pseudoalteromonas luteoviolacea 2ta16], encoded by bmp7 (PL2TA16_01241)
7. 2 2,4-dibromophenol + oxygen + 4 reduced ferredoxin [iron-sulfur] cluster + 3 H+ => 2-bromo-4-(2,4-dibromophenoxy)phenol + 2 H2O + 4 oxidized ferredoxin [iron-sulfur] cluster + bromide (EC 1.14.19.M18)
   enzyme: 2-bromo-4-(2,4-dibromophenoxy)phenol synthase [Pseudoalteromonas luteoviolacea 2ta16], encoded by bmp7 (PL2TA16_01241)
8. 2 2,4-dibromophenol + oxygen + 4 reduced ferredoxin [iron-sulfur] cluster + 3 H+ => 4',4,6-tribromo-2,2-biphenol + 2 H2O + 4 oxidized ferredoxin [iron-sulfur] cluster + bromide (EC 1.14.19.M18)
   enzyme: 4',4,6-tribromo-2,2-biphenol synthase [Pseudoalteromonas luteoviolacea 2ta16], encoded by bmp7 (PL2TA16_01241)
9. 2 2,4,6-tribromophenol + oxygen + 4 reduced ferredoxin [iron-sulfur] cluster + 5 H+ => 2,6-dibromo-4-(2,4,6-tribromophenoxy)phenol + 2 H2O + 4 oxidized ferredoxin [iron-sulfur] cluster + bromide (EC 1.14.19.M18)
   enzyme: 2,6-dibromo-4-(2,4,6-tribromophenoxy)phenol synthase [Pseudoalteromonas luteoviolacea 2ta16], encoded by bmp7 (PL2TA16_01241)

Genes (1): bmp7

The pathway described above is: polybrominated biphenyls and diphenyl ethers biosynthesis

Identifier: PWY-7932
Pathway class: Halogenated Aromatic Compound Biosynthesis
Part of: superpathway of polybrominated aromatic compound biosynthesis
Expected taxonomic range: Bacteria
